# Lef1-Tle1-Ctnnb1 complex

Organism: Mus musculus
Source: CORUM
Purification: affinity chromatography technologies;  cosedimentation
Reference: PMID 15768032

In the absence of nuclear beta-catenin, Tcf/Lefs act as transcriptional repressors by binding to Groucho/TLE proteins.

Subunits (3):
- Ctnnb1 (catenin beta 1): Catenin beta-1
- Lef1 (lymphoid enhancer binding factor 1): Lymphoid enhancer-binding factor 1 
- Tle1 (transducin-like enhancer of split 1): Transducin-like enhancer protein 1

Functions: regulation of RNA biosynthetic process; regulation of transcription, DNA-templated; DNA binding
